Regulated operon: yugK
Organism: Bacillus subtilis 168
Source: DBTBS 4.1

Genes
Genes Synonyms Direction Genome position Function COG ID
yugK
- 3222195..3223367 COG1979C

Operon evidence: Genome analysis
Reference: Oudega B, et al. (1997), Genbank Z93934

Promoters

No Data

Terminator

Terminator sequence Absolute position Position from stop codon Free energy [kcal/mol] Downstream of
CCAAAGGGCGGAATCCAGTCATTCCGCCCTTTCTTCTTGACTTG
     >>>>>>>>>      <<<<<<<<<
3222164..3222187
8..31
-17.3
yugK
